Type: protein
Organism: Homo sapiens

Targets:
[this protein] up-regulates the activity of FOXO (protein family) by phosphorylation at Thr455, Thr451. PMID 11689711
[this protein] up-regulates the activity of FOXO4 by phosphorylation at Thr451, Thr455. PMID 11689711

Regulator: RALA
Identifier: P11233
Protein name: Ras-related protein Ral-A